Probable DNA dC->dU-editing enzyme APOBEC-3A (gene APOBEC3A, UniProt P31941, HMDBP11591, locus 22q13.1-q13.2); also called Phorbolin-1

Organism: Homo sapiens
EC: 3.5.4.38
Specific function: Single-stranded DNA cytidine deaminase involved in foreign DNA clearance. May trigger C-to-U hypermutation in exogenous DNA leading to its degradation. Provides cellular innate resistance to a specific panel of genetic invaders including endogenous retroelements and a subset of viruses. May have a preference for cytidines in a C-C sequence context. May also play a role in the epigenetic regulation of gene expression through the process of active DNA demethylation.

Associated metabolites
Cytidine; Water; Uridine; Ammonia

Gene Ontology
Biological process: innate immune response; negative regulation of viral genome replication; negative regulation of transposition; DNA demethylation; DNA cytosine deamination; defense response to virus; clearance of foreign intracellular DNA by conversion of DNA cytidine to uridine; cellular response to xenobiotic stimulus
Cellular component: cytoplasm; nucleus
Molecular function: zinc ion binding; cytidine deaminase activity; metal ion binding

References
PMID 14702039, PMID 15489334, PMID 18187866, PMID 14962803